MNXR165438: phosphoramidate--hexose phosphotransferase

Reaction: phosphoramidate (MNXM1851) + a D-hexose (MNXM727749) = NH4(+) (MNXM729302) + alpha-D-hexose 1-phosphate (MNXM733627)
Not balanced or not checked.
Compounds:
- phosphoramidate (MNXM1851; chebi:29920), H2NO3P, charge -2, SMILES [H]N([H])P(=O)([O-])[O-]
- a D-hexose (MNXM727749; chebi:4194)
- NH4(+) (MNXM729302; chebi:28938), H4N, charge 1, SMILES [H][N+]([H])([H])[H]
- alpha-D-hexose 1-phosphate (MNXM733627; chebi:57734), C6H11O9P, charge -2, SMILES O=P([O-])([O-])O[C@H]1O[C@H](CO)C(O)C(O)C1O
EC numbers: 2.7.1.62 (phosphoramidate--hexose phosphotransferase)

The same reaction in each source database:
- Rhea 10972: phosphoramidate + a D-hexose + H(+) = alpha-D-hexose 1-phosphate + NH4(+)
